potassium perchlorate
Homo sapiens, Comparative Toxicogenomics Database, MeSH C009006

Potassium perchlorate results in decreased expression of mRNA:
- AAMP, ABCG1, ANXA2, AP1G2, APOE, ATP2B4, BAD, BCL2L13, CALR, CASP3, CDK5R1, CEBPB, CHST1, CLCN2, CLIC3, CPSF1, CRHR1, CRIM1, CYB5D1, CYP17A1, CYP26C1, DAPK3, DCTN3, DDIT4, DRC4, EEFSEC, EMILIN1, FDXR, FMO1, FMO3, FOXN3, GGT7, GLRX2, GPR19, GPX4, GSTM3, H1-0, H3C12, H3C3, H4C11, H4C14, HCAR3, HDAC10, HIRA, HSDL1, IHH, INHBB, LCN2, LPIN2, LTB4R, MAP3K15, MBD3L2, SAXO6, MDM2, NADK, NAPG, NDST2, NOXO1, ORMDL3, OSBP, PARP12, PC, PCDH11Y, PCDHB15, PCDHGA12, PCNA, PDGFA, PLA2G4C, PLAAT3, PLD4, POU4F2, PPM1J, PPP2R3A, PRKX, PSMG2, RBP1, RREB1, SCARF2, SEC14L1, SERPINC1, SIN3A, SIPA1L3, SLC16A11, SLC18A3, SLC25A35, SLC26A8, SLC39A4, SLC41A3, SLC45A2, SLC7A7, SLC7A9, SPR, SREBF1, ST6GALNAC6, TEKT3, TELO2, TIMP4, TM7SF3, TMBIM1, TNFAIP1, TNFRSF25, TNFSF15, TRIP13, UBL5, USF2, XIAP (PMID 29673971)

Potassium perchlorate results in increased expression of mRNA:
- ABCG5, ACAT1, ACE2, ADAM18, ANXA4, APOBEC3C, ATG4A, CALU, CDH7, CDK11B, COX8C, CSHL1, CTSS, CYP2C9, DNAJA1, EGFR, ELOC, GAS7, GNRHR, GSTCD, HERPUD1, HSCB, HSP90AA1, INCENP, KCNH5, KRT14, LRP11, LRPAP1, MFGE8, MPHOSPH9, MPL, NIPA1, NSD3, NUP58, OBSL1, PKP2, PLB1, PLCB1, PTH2R, PTPN6, SLTM, SULT1C2, TMC5, TNFSF8, TPM4, TRIP11 (PMID 29673971)

Potassium perchlorate results in increased expression of protein:
- ACE2, HIF1A, SNAI1 (PMID 29673971)

Potassium perchlorate results in decreased expression of protein:
- CEBPB, GPX4 (PMID 29673971)

Interactions in context:
- Lugol's solution inhibits the reaction [potassium perchlorate results in increased expression of ACE2 protein] (PMID 29673971)
- Lugol's solution inhibits the reaction [potassium perchlorate results in decreased expression of CEBPB protein] (PMID 29673971)
- Lugol's solution inhibits the reaction [potassium perchlorate results in decreased expression of GPX4 protein] (PMID 29673971)
- Lugol's solution inhibits the reaction [potassium perchlorate results in increased expression of HIF1A protein] (PMID 29673971)
- potassium perchlorate inhibits the reaction [SLC5A5 protein results in increased uptake of Iodides] (PMID 15671536)
- potassium perchlorate inhibits the reaction [SLC5A5 protein results in increased uptake of Iodine] (PMID 27979590)
- potassium perchlorate inhibits the reaction [SLC5A5 protein results in increased uptake of Sodium Iodide] (PMID 15522214, 17611400)
- Lugol's solution inhibits the reaction [potassium perchlorate results in increased expression of SNAI1 protein] (PMID 29673971)

Effects on cell and tissue processes:
- Acetylcysteine inhibits the reaction [potassium perchlorate results in increased positive regulation of nitric oxide biosynthetic process], in Trophoblasts, Cell Line, Tumor (PMID 29673971)
- Lugol's solution inhibits the reaction [potassium perchlorate results in increased positive regulation of nitric oxide biosynthetic process], in Trophoblasts, Cell Line, Tumor (PMID 29673971)
- potassium perchlorate results in increased positive regulation of nitric oxide biosynthetic process, in Trophoblasts, Cell Line, Tumor (PMID 29673971)
- potassium perchlorate results in increased positive regulation of protein import into nucleus, in Trophoblasts, Cell Line, Tumor (PMID 29673971)
- [potassium perchlorate results in increased positive regulation of protein import into nucleus] which affects the localization of HIF1A protein, in Trophoblasts, Cell Line, Tumor (PMID 29673971)
- Acetylcysteine inhibits the reaction [potassium perchlorate results in increased positive regulation of reactive oxygen species biosynthetic process], in Trophoblasts, Cell Line, Tumor (PMID 29673971)
- Lugol's solution inhibits the reaction [potassium perchlorate results in increased positive regulation of reactive oxygen species biosynthetic process], in Trophoblasts, Cell Line, Tumor (PMID 29673971)
- potassium perchlorate results in increased positive regulation of reactive oxygen species biosynthetic process, in Trophoblasts, Cell Line, Tumor (PMID 29673971)
